Module: p97-Ufd1-Npl4 complex
KEGG module M00400
Type: Structural complex Pathway ko04141 Reference module
This entry has been withdrawn from the current release.

Required orthologs, block by block:
Step 1: complex of transitional endoplasmic reticulum ATPase (VCP, CDC48, K13525) + ubiquitin fusion degradation protein 1 (UFD1, K14016) + nuclear protein localization protein 4 (NPLOC4, NPL4, K14015) Genes: human VCP, UFD1, NPLOC4; budding yeast CDC48, UFD1, NPL4; Arabidopsis CDC48, AtCDC48B, AtCDC48C, UFD1, AT2G29070, AT4G38930, AT2G47970, NPL41.

Logical definition:
K13525+K14016+K14015
